melibiose degradation (MetaCyc pathway; reactions matched in BKMS-react)

1. melibiose + H2O = D-galactose + D-glucose
   enzyme: alpha-galactosidase (EC 3.2.1.22) [Homo sapiens GLA, MYORG; Mus musculus Gla, Myorg; Escherichia coli K-12 melA; Arabidopsis thaliana AGAL1, AGAL2, AGAL3; Bacillus subtilis subsp. subtilis str. 168 melA]; alpha,alpha-trehalase (EC 3.2.1.28) [Homo sapiens TREH; Mus musculus Treh; Saccharomyces cerevisiae S288C ATH1, NTH1, NTH2; Escherichia coli K-12 treA, treF; Arabidopsis thaliana TRE1]
   note: α-galactosidase catalyzes the hydrolysis of terminal, non-reducing α-D-galactose residues in α-D-galactosides, including galactose oligosaccharides, galactomannans and galactolipids. It also hydrolyses α-D-fucosides.; natural substrates
   ids: KEGG R01101,R06091; MetaCyc ALPHAGALACTOSID-RXN; SABIO-RK 1363; BRENDA BS115540,BS371039,BS373800,BS373801
Gene names in square brackets are Swiss-Prot proteins with that EC number.